OptFlux repository model iCyn731: Inositol phosphate metabolism
Organism: an organism that the file does not name
2 reactions and 1 gene.
The model file names no subsystems; reactions are grouped by the subsystem or pathway that their identifiers have in BiGG, VMH, KEGG or MetaCyc, so a group may be only a fragment of its pathway.

1. myo-Inositol 4-phosphate phosphahydrolase (rxn00882), EC 3.1.3.25
   H2O + Inositol 4-phosphate => H+ + Phosphate + L-Inositol  (cytosol)
   Genes: Cyan7425_3902

2. myo-Inositol 1-phosphate phosphahydrolase (rxn00881), EC 3.1.3.25
   H2O + Inositol 1-phosphate <=> H+ + Phosphate + L-Inositol  (cytosol)
   Genes: Cyan7425_3902